# ATP8A2 (Phospholipid-transporting ATPase IB, C7EXK4), Bos taurus

Lipid metabolism enzyme curated in SwissLipids (SLP:000000379). Curated reactions: 2.

- H2O + ATP + 1,2-diacyl-sn-glycero-3-phospho-L-serine => ADP + 1,2-diacyl-sn-glycero-3-phospho-L-serine + H+ + phosphate [RHEA:38568]
- H2O + 1,2-diacyl-sn-glycero-3-phosphoethanolamine + ATP => 1,2-diacyl-sn-glycero-3-phosphoethanolamine + phosphate + ADP + H+ [RHEA:36440]